(1R,4R)-Dihydrocarvone <=> (1S,4R)-Iso-dihydrocarvone
KEGG reaction R06380

## Equation
(1R,4R)-Dihydrocarvone <=> (1S,4R)-Iso-dihydrocarvone

## Compounds
* (1R,4R)-Dihydrocarvone (C11398, C10H16O)
* (1S,4R)-Iso-dihydrocarvone (C11401, C10H16O)

## Substrate-product pairs
* (1R,4R)-Dihydrocarvone / (1S,4R)-Iso-dihydrocarvone (RC01502)

## Pathways
* Limonene degradation (map00903)

## Comment
* unclear reaction

## References
* van der Werf MJ and Boot AM. Metabolism of carveol and dihydrocarveol in Rhodococcus erythropolis DCL14. Microbiology 146 ( Pt 5):1129-41 (2000) PMID:10832640
